Deficiency of the Tmem232 Gene Causes Male Infertility with Morphological Abnormalities of the Sperm Flagellum in Mice.
Organism: Mus musculus
Type: Gene Ontology causal activity model
Gene products: Odf1, Tmem232

Activities:
1. protein binding, enabled by Tmem232 [PMID 37371084]
   occurs in: outer dense fiber [PMID 37371084]

2. activity of Tmem232 [PMID 37371084]
   is causally upstream of or within step 3 (spermatid cytoplasm removal during spermiation of flagellated sperm) [PMID 37371084]

3. spermatid cytoplasm removal during spermiation of flagellated sperm
   occurs in: testis [PMID 37371084]
   part of: spermatogenesis [PMID 37371084]

4. activity of Tmem232 [PMID 37371084]
   is causally upstream of or within flagellated sperm motility [PMID 37371084]

5. protein binding, enabled by Odf1 [PMID 37371084]
   occurs in: outer dense fiber [PMID 37371084]

6. activity of Tmem232 [PMID 37371084]
   is causally upstream of or within step 7 (maintenance of protein complex location) [PMID 37371084]

7. maintenance of protein complex location
   input: outer dense fiber [PMID 37371084]